Pathway: biotin biosynthesis
Organism: Rhodopseudomonas palustris (strain ATCC BAA-98 / CGA009)

Class: Cofactor biosynthesis

Sub-pathway: biotin from 7,8-diaminononanoate
Step 1 of 2: ATP-dependent dethiobiotin synthetase BioD, gene bioD (RPA2971), UniProt Q6N5K3, EC 6.3.3.3
  (7R,8S)-7,8-diammoniononanoate + CO2 + ATP = (4R,5S)-dethiobiotin + ADP + phosphate + 3 H(+) [RHEA:15805]
  Cofactors: Mg(2+)
  Location: Cytoplasm
  Function: Catalyzes a mechanistically unusual reaction, the ATP-dependent insertion of CO2 between the N7 and N8 nitrogen atoms of 7,8-diaminopelargonic acid (DAPA, also called 7,8-diammoniononanoate) to form a ureido ring.
  Evidence for the pathway: by sequence model
Step 2 of 2: Biotin synthase, gene bioB (RPA2045), UniProt Q6N859, EC 2.8.1.6
  (4R,5S)-dethiobiotin + (sulfur carrier)-SH + 2 reduced [2Fe-2S]-[ferredoxin] + 2 S-adenosyl-L-methionine = (sulfur carrier)-H + biotin + 2 5'-deoxyadenosine + 2 L-methionine + 2 oxidized [2Fe-2S]-[ferredoxin] [RHEA:22060]
  Cofactors: [4Fe-4S] cluster, [2Fe-2S] cluster
  Evidence for the pathway: by sequence model
